Curated chemical-gene interactions, Comparative Toxicogenomics Database
Organism: organism not stated

The compound results in decreased activity of protein:
- SLC13A2 (PMID 21856646)

Compound: 4-amylcinnamoylanthranilic acid (MeSH C085901)
